Organism: Halalkalibacterium halodurans (strain ATCC BAA-125 / DSM 18197 / FERM 7344 / JCM 9153 / C-125) (Bacillus halodurans)

Sub-pathway: N-acetyl-alpha-D-glucosamine 1-phosphate from alpha-D-glucosamine 6-phosphate (route II)
Step 2 of 2: Bifunctional protein GlmU, gene glmU (BH0065), UniProt Q9KGJ6, EC 2.7.7.23, 2.3.1.157
  alpha-D-glucosamine 1-phosphate + acetyl-CoA = N-acetyl-alpha-D-glucosamine 1-phosphate + CoA + H(+) [RHEA:13725]
  N-acetyl-alpha-D-glucosamine 1-phosphate + UTP + H(+) = UDP-N-acetyl-alpha-D-glucosamine + diphosphate [RHEA:13509]
  Cofactors: Mg(2+)
  Location: Cytoplasm
  Evidence for the pathway: by sequence model

Sub-pathway: UDP-N-acetyl-alpha-D-glucosamine from N-acetyl-alpha-D-glucosamine 1-phosphate
Step 1 of 1: Bifunctional protein GlmU, gene glmU (BH0065), UniProt Q9KGJ6, EC 2.7.7.23, 2.3.1.157
  alpha-D-glucosamine 1-phosphate + acetyl-CoA = N-acetyl-alpha-D-glucosamine 1-phosphate + CoA + H(+) [RHEA:13725]
  N-acetyl-alpha-D-glucosamine 1-phosphate + UTP + H(+) = UDP-N-acetyl-alpha-D-glucosamine + diphosphate [RHEA:13509]
  Cofactors: Mg(2+)
  Location: Cytoplasm
  Evidence for the pathway: by sequence model

Pathway: UDP-N-acetyl-alpha-D-glucosamine biosynthesis (nucleotide-sugar biosynthesis) in Halalkalibacterium halodurans (strain ATCC BAA-125 / DSM 18197 / FERM 7344 / JCM 9153 / C-125) (Bacillus halodurans).
